CTP biosynthesis via salvage pathway in Klebsiella variicola (strain 342) (Klebsiella pneumoniae)

Class: Pyrimidine metabolism

Sub-pathway: CTP from cytidine
Step 1 of 3: Uridine kinase, gene udk (KPK_1647), UniProt B5XPC8, EC 2.7.1.48
  uridine + ATP = UMP + ADP + H(+) [RHEA:16825]
  cytidine + ATP = CMP + ADP + H(+) [RHEA:24674]
  Location: Cytoplasm
  Evidence for the pathway: by sequence model
